scml4 (ZFIN:ZDB-GENE-041210-338)
GO-CAM causal activity model. Organism: Danio rerio.

Annotated activities:
- scml4 acts causally upstream of or within definitive hemopoiesis [PMID 24240475]